Idebenone-Activating Autophagic Degradation of Alpha-Synuclein via Inhibition of AKT-mTOR Pathway in a SH-SY5Y-A53T Model of Parkinson's Disease: A Network Pharmacological Approach
Idebenone-Activating Autophagic Degradation of α-Synuclein via Inhibition of AKT-mTOR Pathway in a SH-SY5Y-A53T Model of Parkinson's Disease: A Network Pharmacological Approach. Pei Kun He, et al. Evid Based Complement Alternat Med. 2021;2021:8548380. PMC8463184, F3

Network pharmacology analysis of the putative targets of Idebenone against Parkinson's disease. (a) The protein-protein interaction (PPI) network of the candidate protein targets of Idebenone. The nodes represent different proteins and the edges represent the association between them. The thickness of the interconnection between nodes indicates the strength of the evidence. (b) The hub genes (AKT1, MAPK1, PIK3CA, EGFR, APP, and AKT2) with a high degree value were screened from the PPI network analysis.

Possible Homo sapiens genes, matched automatically to the figure's text: AVPR2, PDE3B, SMO, PSEN2, MAPK11, IKBKB, MTOR, PIK3CG, PDPK1, MAPK8, CCNA2, MAPK9, MDM2, MAPKAPK2, CNR2, AKT1, EGFR, JAK2, CHRM1, XIAP, ALK, APP, PIK3CD, DRD2, HCRTR2, MAPK14, TF, AR, AKT2, F2, PIK3CA, FER, PSENEN, NCSTN, SYK, GAL, PRKDC, PIK3CB, FASN, NTRK1, NPY5R, CHRM2, PPP2CA, PSEN1, CDK2, ABCB1
